MNXR156385: 4 Hydroxypentanoate transport via diffusion

Reaction: 4-hydroxy-valeric acid (MNXM1091959) [side 1] = 4-hydroxy-valeric acid (MNXM1091959) [side 2]
Mass and charge balanced. Transport between compartments.
Compounds:
- 4-hydroxy-valeric acid (MNXM1091959; chebi:180192), C5H10O3, charge 0, SMILES CC(O)CCC(=O)O

The same reaction in each source database:
- BiGG 4HPTNtex (4 Hydroxypentanoate transport via diffusion): 4 Hydroxypentanoate [periplasm] = 4 Hydroxypentanoate [extracellular]
- BiGG EX_4hptn_e (4 Hydroxypentanoate exchange): 4 Hydroxypentanoate [model boundary] = 4 Hydroxypentanoate [extracellular]
